Bimatoprost
Felis catus, Comparative Toxicogenomics Database, MeSH D000069580

Effects on cell and tissue processes:
- Bimatoprost results in increased calcium-mediated signaling, in Cells, Cultured, Iris (PMID 15652534)
